MAPK12
Type: protein
Organism: Homo sapiens
Identifier: P53778
Protein name: Mitogen-activated protein kinase 12

Targets:
MAPK12 is a component of MAPK12/CARM1 (complex). PMID 29681515
MAPK12 up-regulates ATF2 by phosphorylation. PMID 10085140
MAPK12 up-regulates KRT8 by phosphorylation at Ser74. PMID 11788583
MAPK12 up-regulates the activity of MYOD1 by phosphorylation at Ser201, Ser200. PMID 20026657
MAPK12 up-regulates the quantity of PFKFB3 by phosphorylation at Ser467. PMID 32580961
MAPK12 up-regulates SNTA1 by phosphorylation at Ser201, Ser193. PMID 10212242
MAPK12 up-regulates the activity of TP53 by phosphorylation at Ser33. PMID 19251701
MAPK12 down-regulates the activity of CARM1 by phosphorylation at Ser595. PMID 29681515
MAPK12 down-regulates the activity of MAPT by phosphorylation at Thr498, Thr522, Ser519, Thr548, Ser637. PMID 9199504
MAPK12 destabilizes NUP62 by phosphorylation at Ser272, Thr269. PMID 30401435
MAPK12 down-regulates the activity of RCSD1 by phosphorylation at Ser108. PMID 15850461
MAPK12 down-regulates the activity of TP53BP1 by phosphorylation at Thr1609. PMID 24703952
MAPK12 acts, with unknown effect, on EEF2K by phosphorylation at Ser396. PMID 12171600
MAPK12 acts, with unknown effect, on SH3BP5 by phosphorylation at Ser421, Ser351. PMID 15158451
MAPK12 increases the expression of JUNB by transcriptional regulation (indirect). PMID 10330170
MAPK12 increases the expression of Satellite_cells_self-renewal (phenotype) by transcriptional regulation (indirect). PMID 29681515